Cdkn1a (MGI:MGI:104556)
Organism: Mus musculus
Type: Gene Ontology causal activity model

Annotated activities:
- Cdkn1a has cyclin binding [PMID 12124778]
- Cdkn1a has cyclin-dependent protein serine/threonine kinase inhibitor activity [PMID 12130539]
- Cdkn1a acts causally upstream of or within cellular response to gamma radiation [PMID 10710310]
- Cdkn1a acts causally upstream of or within positive regulation of protein kinase activity [PMID 22869755]
- Cdkn1a acts causally upstream of or within positive regulation of B cell proliferation [PMID 12970760]
- Cdkn1a acts causally upstream of or within DNA damage response, signal transduction by p53 class mediator [PMID 10710310]
- Cdkn1a acts causally upstream of or within negative regulation of cyclin-dependent protein serine/threonine kinase activity [PMID 12130539]
- Cdkn1a acts causally upstream of or within regulation of DNA biosynthetic process [PMID 11981756]
- Cdkn1a acts causally upstream of or within negative regulation of G1/S transition of mitotic cell cycle [GO_REF:0000008]
- Cdkn1a acts causally upstream of or within regulation of cell cycle [PMID 12588994]
- Cdkn1a acts causally upstream of or within epidermis development [PMID 11551927]
- Cdkn1a acts causally upstream of or within cellular senescence (occurs in cellular_component; occurs in epidermis) [PMID 11551927]
- Cdkn1a acts causally upstream of or within keratinocyte proliferation [PMID 11551927]
- Cdkn1a acts causally upstream of or within keratinocyte differentiation [PMID 11551927]
- Cdkn1a acts causally upstream of or within oncogene-induced cell senescence (occurs in cellular_component; occurs in keratinocyte) [PMID 11551927]
- Cdkn1a acts causally upstream of or within in utero embryonic development [PMID 26334721]
- Cdkn1a acts causally upstream of or within fibroblast proliferation (occurs in embryo) [PMID 26334721]
- Cdkn1a acts causally upstream of or within protein import into nucleus [PMID 11981756]
- Cdkn1a acts causally upstream of or within response to UV [PMID 12952892]
- Cdkn1a acts causally upstream of or within positive regulation of programmed cell death [PMID 12759355]
- Cdkn1a acts causally upstream of or within negative regulation of cell population proliferation [PMID 12759355]
- Cdkn1a acts causally upstream of or within regulation of mitotic cell cycle [PMID 11981756]
- Cdkn1a acts causally upstream of or within DNA damage response [PMID 12952892]
- Cdkn1a acts causally upstream of or within negative regulation of gene expression [PMID 11981756]
- Cdkn1a acts causally upstream of or within regulation of cyclin-dependent protein serine/threonine kinase activity [PMID 11981756]
- Cdkn1a acts causally upstream of or within intrinsic apoptotic signaling pathway in response to DNA damage by p53 class mediator [PMID 12952892]
- Cdkn1a has protein binding; input Cdk1 [PMID 12124778]
- Cdkn1a has protein binding; input Hspa8 [PMID 12588994]
- Cdkn1a has protein binding; input Cdk2 [PMID 12970760]
- Cdkn1a has protein binding; input Ccnd1 [PMID 12588994]
- Cdkn1a has protein binding; input Cdk4 [PMID 12124778]
Other statements:
- Cdkn1a (located in cytoplasm (part of mammary gland)) [PMID 11254359]
- Cdkn1a (located in cytosol) [PMID 15964824]
- Cdkn1a (located in nucleolus) [PMID 22869755]
- Cdkn1a (located in nucleoplasm) [PMID 22869755]
- Cdkn1a (located in nucleus (part of mammary gland)) [PMID 11254359]
- Cdkn1a (located in nucleus) [PMID 12970760]
- Cdkn1a (part of cyclin-dependent protein kinase holoenzyme complex) [PMID 12970760]
- Cdkn1a (part of protein-containing complex) [PMID 22869755]